Demethyllactenocin
KEGG compound C12003

Properties
* Formula: C37H61NO14
* Exact mass: 743.4092
* Mol weight: 743.88
* Sequence: 0 Mtk  1 Mtd  2 Mtd  3 Man  4 Mte  5 Etk  6 Mtk  7 Man
* Type: PK
* Organism: Streptomyces fradiae
* Gene: 0-2 tylG [UP:O33954]; 3 tylG [UP:O33955]; 4-5 tylG [UP:O33956]; 6 tylG [UP:O33957]; 7 tylG [UP:O33958]

Reactions
* 5-O-beta-D-Mycaminosyltylonolide + dTDP-6-deoxy-D-allose <=> Demethyllactenocin + dTDP (R06451, EC 2.4.1.317)
* Demethyllactenocin + dTDP-L-mycarose <=> Demethylmacrocin + dTDP (R06452, EC 2.4.1.318)

Pathways
* Biosynthesis of 12-, 14- and 16-membered macrolides (map00522)
* Metabolic pathways (map01100)
* Biosynthesis of secondary metabolites (map01110)

Modules
* Tylosin biosynthesis, methylmalonyl-CoA + malonyl-CoA => tylactone => tylosin (M00773)

Classification
* Lipids > PK  Polyketides > PK04 Macrolides and lactone polyketides

Cross-references
* PubChem: 14164
* NIKKAJI: J2.779.940J
